LINC01772 (Homo sapiens): relations recorded in Comparative Toxicogenomics Database

LINC01772 is affected by Aflatoxin B2 alpha [PMID 30157460]; aflatoxin B1 [PMID 30157460]; benzo[a]pyrene [PMID 30157460]; benzo[e]pyrene [PMID 30157460]; methapyrilene [PMID 30157460].